mercuric oxide
Homo sapiens, Comparative Toxicogenomics Database, MeSH C019468

Interactions in context:
- adipic acid inhibits the reaction [SLC22A6 protein results in increased susceptibility to [mercuric oxide co-treated with Acetylcysteine]] (PMID 12606766)
- Glutarates inhibits the reaction [SLC22A6 protein results in increased uptake of [mercuric oxide co-treated with Acetylcysteine]] (PMID 12606766)
- Ketoglutaric Acids inhibits the reaction [SLC22A6 protein results in increased susceptibility to [mercuric oxide co-treated with Acetylcysteine]] (PMID 12606766)
- p-Aminohippuric Acid inhibits the reaction [SLC22A6 protein results in increased susceptibility to [mercuric oxide co-treated with Acetylcysteine]] (PMID 12606766)
- Probenecid inhibits the reaction [SLC22A6 protein results in increased susceptibility to [mercuric oxide co-treated with Acetylcysteine]] (PMID 12606766)
- Probenecid inhibits the reaction [SLC22A6 protein results in increased uptake of [mercuric oxide co-treated with Acetylcysteine]] (PMID 12606766)
- SLC22A6 protein results in increased susceptibility to [mercuric oxide co-treated with Acetylcysteine] (PMID 12606766)
- SLC22A6 protein results in increased susceptibility to [mercuric oxide co-treated with Glutathione] (PMID 12606766)
- SLC22A6 protein results in increased uptake of [mercuric oxide co-treated with Acetylcysteine] (PMID 12606766)
